MNXR130152: streptopain

Reaction: 2-Aminobenzoyl-AIK (MNXM162797) + GG-3-nitrotyrosine (MNXM167802) = 2-Aminobenzoyl-AIKGG-3-nitrotyrosine (MNXM165689) + H2O (WATER)
Not balanced or not checked.
EC numbers: 3.4.22.10 (streptopain)

The same reaction in each source database:
- SABIO-RK 10915: H2O + 2-Aminobenzoyl-AIKGG-3-nitrotyrosine = 2-Aminobenzoyl-AIK + GG-3-nitrotyrosine
